A KEGG ortholog group

[Functional classification]
KEGG Orthology (KO) > Not Included in Pathway or Brite > Unclassified: metabolism > Enzymes with EC numbers
Enzymes > 1. Oxidoreductases > 1.11  Acting on a peroxide as acceptor > 1.11.1  Peroxidases > 1.11.1.1  this ortholog

This ortholog is NADH peroxidase.
KEGG ortholog K05910
Symbol: npr
EC: 1.11.1.1

[Cross-references]
GO: 0016692
